# Asparagine--tRNA ligase, cytoplasmic (NARS, UniProt O43776)

Organism: Homo sapiens
EC: 6.1.1.22

## Reactions catalysed
Adenosine triphosphate + L-Asparagine + tRNA(Asn) <=> Adenosine monophosphate + Pyrophosphate + L-Asparaginyl-tRNA(Asn)